A drug

Properties:
Source: Atractylodes japonica, Atractylodes ovata, Atractylodes macrocephala
Component: Atractylon, Atractylenolide I, Atractylenolide II, Atractylenolide III, 3beta-Hydroxyatractylon, Acetaldehyde, Furfural, 5alpha,10beta-Selina-4(14),7(11)-dien-8-one, Diacetyl-atractylodiol, (4E,6E,12E)-Tetradecatriene-8,10-diyne-1,3-diol diacetate, Atractan A-C, (6E,12E)-Tetradecadiene-8,10-diyne-1,3-diol diacetate, 3beta-acetoxyatractylone

Efficacy:
Anhidrotic, Diuretic, Intestinal regulator, Stomachic

This drug is Atractylodes rhizome (JP19).
KEGG drug D06780
Also called: Powdered atractylodes rhizome (JP19)

Classification:
Therapeutic category of drugs in Japan > 5  Crude drugs and Chinese medicine formulations > 51  Crude drugs > 510  Crude drugs > 5100  Crude drugs
Risk category of Japanese OTC drugs > Second-class OTC drugs > Crude drugs > Atractylodes rhizome
Risk category of Japanese OTC drugs > Third-class OTC drugs > Crude drugs > Atractylodes rhizome
Traditional Chinese Medicine in Japan > Crude drugs > Drugs for dampness > Diuretic drugs
Traditional Chinese Medicine in Japan > Crude drugs > Drugs for dampness > Drugs for resolving dampness
Crude drugs > Dicot plants: asterids > Asteraceae (daisy family)
Drugs listed in the Japanese Pharmacopoeia > Crude drugs

Comment:
Asteraceae (daisy family) Atractylodes rhizome
Major component: Atractylone
Therapeutic category: 5100
Product: D06780<JP>

Cross-references:
PubChem: 47208431
